# 3beta-hydroxyergosta-7,24(24(1))-dien-4alpha-carboxylate:NAD+ 3-oxidoreductase (decarboxylating)
KEGG reaction R12375

Equation:
3beta-Hydroxyergosta-7,24(24(1))-dien-4alpha-carboxylate + NAD+ <=> Episterone + NADH + CO2 + H+

Compounds:
NAD+ (C00003, C21H28N7O14P2)
NADH (C00004, C21H29N7O14P2)
CO2 (C00011, CO2)
H+ (C00080, H)
3beta-Hydroxyergosta-7,24(24(1))-dien-4alpha-carboxylate (C22119, C29H46O3)
Episterone (C22122, C28H44O)

Substrate-product pairs:
3beta-Hydroxyergosta-7,24(24(1))-dien-4alpha-carboxylate / Episterone (RC03536)

Pathways:
Steroid biosynthesis (map00100)
Metabolic pathways (map01100)
Biosynthesis of secondary metabolites (map01110)

Modules:
Phytosterol biosynthesis, squalene 2,3-epoxide => campesterol/sitosterol (M00917)

Enzymes:
plant 3beta-hydroxysteroid-4alpha-carboxylate 3-dehydrogenase (decarboxylating) (EC 1.1.1.418)

Orthologs:
plant 3beta-hydroxysteroid-4alpha-carboxylate 3-dehydrogenase (K23558): Arabidopsis 3BETAHSD/D1, 3BETAHSD/D2, AT2G43420
